calcitetrol (Homo sapiens): relations recorded in Recon X
These relations were computed from reaction records, so a cited paper may support only one of the underlying steps.

calcitetrol is produced from (24R)-24,25-dihydroxycalciol [PMID 15574355]; calcitriol [PMID 15574355].